Reaction: 2-oxoglutarate + H(+) + O2 + chloride + hapalindole U = CO2 + succinate + hapalindole G + H2O
Mass and charge balanced.
Compounds:
- 2-oxoglutarate (MNXM1368744; chebi:16810), C5H4O5, charge -2, SMILES O=C([O-])CCC(=O)C(=O)[O-]
- H(+) (MNXM1; mnx:PROTON), H, charge 1, SMILES [H+]
- O2 (MNXM735438; chebi:15379), O2, charge 0, SMILES O=O
- chloride (MNXM735978; chebi:17996), Cl, charge -1, SMILES [Cl-]
- hapalindole U (MNXM746511; chebi:141613), C21H24N2, charge 0, SMILES [C-]#[N+][C@@H]1[C@@H]2C3=CNC4=C3C(=CC=C4)C(C)(C)[C@H]2CC[C@]1(C)C=C
- CO2 (MNXM13; chebi:16526), CO2, charge 0, SMILES O=C=O
- succinate (MNXM25; chebi:30031), C4H4O4, charge -2, SMILES O=C([O-])CCC(=O)[O-]
- hapalindole G (MNXM746512; chebi:141614), C21H23ClN2, charge 0, SMILES [C-]#[N+][C@@H]1[C@@H]2C3=CNC4=C3C(=CC=C4)C(C)(C)[C@H]2C[C@@H](Cl)[C@]1(C)C=C
- H2O (WATER; mnx:WATER), H2O, charge 0, SMILES [H]O[H]

The same reaction in each source database:
- KEGG: Hapalindole U + 2-Oxoglutarate + Oxygen + Cl- <=> Hapalindole G + Succinate + CO2 + H2O
- MetaCyc: hapalindole U + 2-oxoglutarate + dioxygen + chloride + H+ => hapalindole G + succinate + CO2 + H2O
- Rhea: hapalindole U + chloride + 2-oxoglutarate + O2 + H(+) = hapalindole G + succinate + CO2 + H2O

Names: hapalindole U,2-oxoglutarate:oxygen oxidoreductase (13-halogenating); hapalindole-type alkaloid chlorinase
EC numbers: 1.14.20.14 (hapalindole-type alkaloid chlorinase)
Source identifiers: KEGG R12165, MetaCyc RXN-19285, Rhea 57356
MetaNetX MNXR170910
